Organism: Homo sapiens
Source: DisGeNet, disease

Members (22):
- ACTA2, ATOX1, ATP7A, CASP3, CAT, CCS, COMMD1, COX17, CP, GNMT, GPX1, HGF, IFNA2, KRT19, KRT7, MET, MKI67, MT1A, SMAD2, SOD1, STAT3, TGFB1

Category: Chronic active hepatitis